Pathway: protoheme biosynthesis
Organism: Marinobacter nauticus (strain ATCC 700491 / DSM 11845 / VT8) (Marinobacter aquaeolei)

Class: Porphyrin-containing compound metabolism

Sub-pathway: protoheme from protoporphyrin-IX
Step 1 of 1: Ferrochelatase, gene hemH (Maqu_1496), UniProt A1U0R2, EC 4.98.1.1
  heme b + 2 H(+) = protoporphyrin IX + Fe(2+) [RHEA:22584]
  Location: Cytoplasm
  Evidence for the pathway: by sequence model
